PKA actives CREB
Mitochondrial Biogenesis and Mitochondrial Reactive Oxygen Species (ROS): A Complex Relationship Regulated by the cAMP/PKA Signaling Pathway. Cyrielle Bouchez, et al. Cells. 2019 Apr;8(4):287. PMC6523352, F6

PKA actives CREB. PKA is able to phosphorylate cAMP response element binding protein (CREB) and consequently activates this transcription co-factor. CREB is present in the nucleus and in the mitochondria.

Possible Homo sapiens genes, matched automatically to the figure's text: CREM, CREB1, PRKAR2A, PRKAR2B, ATF2, CREB3, CREB3L2, CREB3L3, CREB3L4, ATF1, PRKACB, PRKACA, CREB3L1, CREB5, PRKAR1A, PRKAR1B, PRKACG, ADCY10, CAMP
